COPS3 (COP9 constitutive photomorphogenic homolog subunit 3 (Arabidopsis))
Signalling relations curated in SPIKE. Organism: Homo sapiens.

- Member of: COP9 (complex)
- Upstream: ATM regulates (effect not stated) COPS3 by phosphorylation [Matsuoka 2007, PMID 17525332]
- Interacts with: ARAF (IP) [PMID 12620389, 16189514]; RAF1 (Y2H) [PMID 17145710]; ITGB2 (IP) [PMID 10766246, 16189514]; DDB1 (Y2H) [PMID 17145710]; WRAP73 (Y2H) [PMID 17145710, 17353931]; HLA-B (Y2H) [PMID 17145710]; HIF1A (IP) [PMID 16189514]; PHYH (Y2H) [PMID 17145710, 17353931]; IKBKG (IP) [PMID 16189514]